THEM6: innate immunity interactions
Curated in InnateDB. Organism: Homo sapiens.

- RNF2 (RING1B) physically associates with THEM6 (physical association). anti bait coimmunoprecipitation, epithelial cell, prostate gland, PMID 24457600